ADAMTS13: pathway-derived functional interactions
Reactome functional interaction network. Organism: Homo sapiens.

ADAMTS13 acts on [catalysis] VWF.
ADAMTS13 is acted on by [catalysis] B3GLCT, POFUT2.